L3MBTL2: innate immunity interactions
Curated in InnateDB. Organism: Homo sapiens.

- RNF2 (RING1B) physically associates with L3MBTL2 (physical association). anti bait coimmunoprecipitation, epithelial cell, prostate gland, PMID 24457600